# Demecolcine
KEGG compound C11250
Also called: Colcemid

## Properties
  Formula: C21H25NO5
  Exact mass: 371.1733
  Mol weight: 371.43

## Reactions
  N-Formyldemecolcine + H2O <=> Demecolcine + Formate (R08451)
  Demecolcine <=> Deacetylcolchicine (R08452)

## Pathways
  Isoquinoline alkaloid biosynthesis (map00950)
  Biosynthesis of alkaloids derived from shikimate pathway (map01063)
  Biosynthesis of secondary metabolites (map01110)

## Classification
  Phytochemical compounds > Alkaloids > Alkaloids derived from tyrosine > Isoquinoline alkaloids
  Anatomical Therapeutic Chemical (ATC) classification > L ANTINEOPLASTIC AND IMMUNOMODULATING AGENTS > L01 ANTINEOPLASTIC AGENTS > L01C PLANT ALKALOIDS AND OTHER NATURAL PRODUCTS > L01CC Colchicine derivatives > L01CC01 Demecolcine

## Comment
  ATC code: L01CC01

## Cross-references
  CAS: 477-30-5
  PubChem: 13427
  ChEBI: 4393
  KNApSAcK: C00027138
  NIKKAJI: J9.231B
